# cspA regulon

Organism: Escherichia coli K-12 MG1655
Source: CoryneRegNet 7

Activated targets (2):
- hns (b1237), DNA-binding transcriptional dual regulator H-NS: experimental (RegulonDB)
- gyrA (b2231), DNA gyrase subunit A: site ATCCAAT and TGCCAAT, experimental (RegulonDB)

Regulator gene: b3556, cold shock protein CspA
